Pathway figure: Fluopyram activates systemic resistance in soybean
Paper: Fluopyram activates systemic resistance in soybean. Leonardo F. Rocha, et al. Front Plant Sci. 2022;13:1020167. PMC9638427, F7

Caption: Plant-pathogen interaction pathways in response to fluopyram in soybean seedling 5 days after planting. KEGG pathway analysis was conducted using ShinyGO () with a FDR<0.05 cutoff.
